One subsystem of Szappanos2011_GeneticInteractionNetwork_YeastMetabolism (BioModels MODEL1107190000), a genome-scale metabolic model of Saccharomyces cerevisiae: 121 reactions and 21 genes.

- 2 Dehydro 3 deoxy D arabino heptonate 7 phosphate [cytosol] ⇌ 2 Dehydro 3 deoxy D arabino heptonate 7 phosphate [mitochondria]. 2 Dehydro 3 deoxy D arabino heptonate7 phohsphate mitochondrial transport via diffusion, no gene assigned.
- 2 Dehydropantoate [cytosol] ⇌ 2 Dehydropantoate [mitochondria]. 2 Dehydropantoate mitochondrial transport, no gene assigned.
- 2 methylbutyraldehyde [cytosol] ⇌ 2 methylbutyraldehyde [mitochondria]. 2 Methylbutanal transport mitochondrial, no gene assigned.
- 2 methyl 1 butanol [cytosol] ⇌ 2 methyl 1 butanol [mitochondria]. 2 methyl 1 butanol transport mitochondrial, no gene assigned.
- 2 methylpropanal [cytosol] ⇌ 2 methylpropanal [mitochondria]. 2 methylpropanal transport mitochondrial, no gene assigned.
- 2 Oxobutanoate [cytosol] ⇌ 2 Oxobutanoate [mitochondria]. 2obut transporter mitochondrial, no gene assigned.
- 2 Oxoadipate [mitochondria] → 2 Oxoadipate [cytosol]. 2 oxoadipate transport out of mitochondria via diffusion, no gene assigned.
- 2 phenylethanol [mitochondria] ⇌ 2 phenylethanol [cytosol]. 2 phenylethanol reversible transport mitochondrial, no gene assigned.
- 3 4 Hydroxyphenyl pyruvate [cytosol] + H [cytosol] ⇌ 3 4 Hydroxyphenyl pyruvate [mitochondria] + H [mitochondria]. 3 4 hydroxyphenyl pyruvate mitochondrial transport via proton symport, no gene assigned.
- 3 Carboxy 3 hydroxy 4 methylpentanoate [cytosol] ⇌ 3 Carboxy 3 hydroxy 4 methylpentanoate [mitochondria]. 2 Isopropylmalate transport diffusion mitochondrial, no gene assigned.
- 3 Carboxy 4 methyl 2 oxopentanoate [cytosol] ⇌ 3 Carboxy 4 methyl 2 oxopentanoate [mitochondria]. 3 Carboxy 4 methyl 2 oxopentanoate transport diffusion mitochondrial, no gene assigned.
- 3 Hexaprenyl 4 5 dihydroxybenzoate [cytosol] ⇌ 3 Hexaprenyl 4 5 dihydroxybenzoate [mitochondria]. 3 Hexaprenyl 4 5 dihydroxybenzoate transport mitochondrial, no gene assigned.
- 3 Methylbutanal [cytosol] ⇌ 3 Methylbutanal [mitochondria]. 3 methylbutanal transport mitochondrial, no gene assigned.
- 3 Methyl 2 oxobutanoate [cytosol] ⇌ 3 Methyl 2 oxobutanoate [mitochondria]. 3 methyl 2 oxobutanoate transport diffusion mitochondrial, no gene assigned.
- S 3 Methyl 2 oxopentanoate [cytosol] ⇌ S 3 Methyl 2 oxopentanoate [mitochondria]. 3 Methyl 2 oxopentanoate transport diffusion mitochondrial, no gene assigned.
- 3 Hexaprenyl 4 hydroxybenzoate [cytosol] ⇌ 3 Hexaprenyl 4 hydroxybenzoate [mitochondria]. 3 Octaprenyl 4 hydroxybenzoate mitochondrial transport, no gene assigned.
- 4 Aminobutanal [cytosol] ⇌ 4 Aminobutanal [mitochondria]. 4 aminobutanal mitochondrial transport via diffusion, no gene assigned.
- 4 Aminobutanoate [cytosol] ⇌ 4 Aminobutanoate [mitochondria]. 4 aminobutanoate mitochondrial transport via diffusion, no gene assigned.
- 4 Aminobenzoate [cytosol] ⇌ 4 Aminobenzoate [mitochondria]. 4 Aminobenzoate mitochondrial transport via diffusion, no gene assigned.
- 4 Hydroxy 2 oxoglutarate [cytosol] ⇌ 4 Hydroxy 2 oxoglutarate [mitochondria]. 4 hydroxy 2 oxoglutarate mitochondrial transport via diffusion, no gene assigned.
- 4 Hydroxybenzoate [cytosol] ⇌ 4 Hydroxybenzoate [mitochondria]. 4 Hydroxybenzoate mitochondrial transport, no gene assigned.
- trans 4 Hydroxy L proline [cytosol] ⇌ trans 4 Hydroxy L proline [mitochondria]. trans 4 hydroxy L proline mitochondrial transport via diffusion, no gene assigned.
- 5 Amino 4 oxopentanoate [cytosol] ⇌ 5 Amino 4 oxopentanoate [mitochondria]. 5 Aminolevulinate mitochondrial transport, no gene assigned.
- Acetaldehyde [mitochondria] ⇌ Acetaldehyde [cytosol]. acetaldehyde mitochondrial diffusion, no gene assigned.
- O Acetylcarnitine [cytosol] → O Acetylcarnitine [mitochondria]. O acetylcarnintine transport into mitochondria via diffusion, no gene assigned.
- Acetate [cytosol] ⇌ Acetate [mitochondria]. acetate transport mitochondrial, no gene assigned.
- Adenine [cytosol] ⇌ Adenine [mitochondria]. adenine reversible transport mitochondria, no gene assigned.
- S Adenosyl L homocysteine [cytosol] ⇌ S Adenosyl L homocysteine [mitochondria]. S adenosyl L homocysteine reversible transport mitochondrial, no gene assigned.
- L Alanine [mitochondria] → L Alanine [cytosol]. Alanine transport from mitochondia to cytoplasm, no gene assigned.
- S Adenosyl L methionine [cytosol] ⇌ S Adenosyl L methionine [mitochondria]. S Adenosyl L methionine reversible transport mitochondrial, encoded by PET8.
- L Arginine [cytosol] + H [cytosol] ⇌ L Arginine [mitochondria] + H [mitochondria]. arginine mitochondrial transport via proton symport, no gene assigned.
- L Asparagine [cytosol] + H [cytosol] ⇌ L Asparagine [mitochondria] + H [mitochondria]. asparagine mitochondrial transport via proton transport, no gene assigned.
- ADP [cytosol] + H [cytosol] + ATP [mitochondria] → ATP [cytosol] + ADP [mitochondria] + H [mitochondria]. ADPATP transporter mitochondrial, encoded by AAC3 or PET9 or AAC1.
- Citrate [cytosol] + Phosphoenolpyruvate [mitochondria] ⇌ Phosphoenolpyruvate [cytosol] + Citrate [mitochondria]. citrate transport mitochondrial, encoded by CTP1.
- Citrate [cytosol] + L Malate [mitochondria] ⇌ L Malate [cytosol] + Citrate [mitochondria]. citrate transport mitochondrial, encoded by CTP1.
- Citrate [cytosol] + Isocitrate [mitochondria] ⇌ Isocitrate [cytosol] + Citrate [mitochondria]. citrate transport mitochondrial, encoded by CTP1.
- L Malate [cytosol] + Phosphate [mitochondria] ⇌ Phosphate [cytosol] + L Malate [mitochondria]. malate transport mitochondrial, encoded by DIC1.
- CO2 [cytosol] ⇌ CO2 [mitochondria]. CO2 transport diffusion mitochondrial, no gene assigned.
- CoA [cytosol] → CoA [mitochondria]. CoA transporter mitochondrial irreversible, encoded by LEU5.
- O Acetylcarnitine [cytosol] + L Carnitine [mitochondria] → L Carnitine [cytosol] + O Acetylcarnitine [mitochondria]. carnithine acetylcarnithine carrier mitochondrial, encoded by CRC1.
- L Carnitine [mitochondria] → L Carnitine [cytosol]. L carnitine transport out of mitochondria via diffusion, no gene assigned.
- CTP [cytosol] + 2 H [cytosol] + CMP [mitochondria] → CMP [cytosol] + CTP [mitochondria] + 2 H [mitochondria]. CTPCMP antiport, encoded by RIM2.
- Dihydroxyacetone phosphate [mitochondria] → Dihydroxyacetone phosphate [cytosol]. dihydroxyacetone phosphate transport mitochondrial, no gene assigned.
- 7 8 Dihydrofolate [cytosol] ⇌ 7 8 Dihydrofolate [mitochondria]. dihydrofolate reversible mitochondrial transport, no gene assigned.
- Dihydroneopterin [cytosol] ⇌ Dihydroneopterin [mitochondria]. dhnpt mitochondrial transport (EC 5.1.99.), no gene assigned.
- Dihydropteroate [cytosol] ⇌ Dihydropteroate [mitochondria]. Dihydropteroate mitochondrial transport via diffusion, no gene assigned.
- H [cytosol] + D Lactate [cytosol] ⇌ H [mitochondria] + D Lactate [mitochondria]. D lactate transport mitochondrial, no gene assigned.
- D Lactate [cytosol] + Pyruvate [mitochondria] ⇌ Pyruvate [cytosol] + D Lactate [mitochondria]. D lactatepyruvate antiport mitochondrial, no gene assigned.
- H [cytosol] + Pyruvate [cytosol] ⇌ H [mitochondria] + Pyruvate [mitochondria]. pyruvate mitochondrial transport via proton symport, no gene assigned.
- L erythro 4 Hydroxyglutamate [cytosol] ⇌ L erythro 4 Hydroxyglutamate [mitochondria]. L erythro 4 hydroxyglutamate mitochondrial transport via diffusion, no gene assigned.
- D Erythrose 4 phosphate [cytosol] ⇌ D Erythrose 4 phosphate [mitochondria]. D erythrose 4 phosphate mtiochondrial transport via diffusion, no gene assigned.
- Ethanol [cytosol] ⇌ Ethanol [mitochondria]. ethanol transport to mitochondria diffusion, no gene assigned.
- Dodecanoyl ACP n C120ACP [mitochondria] → Dodecanoyl ACP n C120ACP [cytosol]. fatty acyl ACP mitochondrial transport, no gene assigned.
- Myristoyl ACP n C140ACP [mitochondria] → Myristoyl ACP n C140ACP [cytosol]. fatty acyl ACP mitochondrial transport, no gene assigned.
- cis tetradec 7 enoyl acyl carrier protein n C141 [mitochondria] → cis tetradec 7 enoyl acyl carrier protein n C141 [cytosol]. fatty acyl ACP mitochondrial transport, no gene assigned.
- Palmitoyl ACP n C160ACP [mitochondria] → Palmitoyl ACP n C160ACP [cytosol]. fatty acyl ACP mitochondrial transport, no gene assigned.
- cis hexadec 9 enoyl acyl carrier protein n C161 [mitochondria] → cis hexadec 9 enoyl acyl carrier protein n C161 [cytosol]. fatty acyl ACP mitochondrial transport, no gene assigned.
- Octadecanoyl ACP n C180ACP [mitochondria] → Octadecanoyl ACP n C180ACP [cytosol]. fatty acyl ACP mitochondrial transport, no gene assigned.
- cis octadec 11 enoyl acyl carrier protein n C181 [mitochondria] → cis octadec 11 enoyl acyl carrier protein n C181 [cytosol]. fatty acyl ACP mitochondrial transport, no gene assigned.
- Octadecynoyl ACP n C182ACP [mitochondria] → Octadecynoyl ACP n C182ACP [cytosol]. fatty acyl ACP mitochondrial transport, no gene assigned.
- FAD [cytosol] + FMN [mitochondria] → FMN [cytosol] + FAD [mitochondria]. FADFMN antiport, encoded by FLX1.
- Formate [mitochondria] → Formate [cytosol]. formate mitochondrial transport, no gene assigned.
- Farnesyl diphosphate [cytosol] ⇌ Farnesyl diphosphate [mitochondria]. farnesyl diphosphate transport mitochondrial, no gene assigned.
- Glycolaldehyde [cytosol] ⇌ Glycolaldehyde [mitochondria]. glycoaldehyde mitochondrial transport, no gene assigned.
- L Glutamate [cytosol] + hydroxide ion HO [mitochondria] → hydroxide ion HO [cytosol] + L Glutamate [mitochondria]. L glutamate transport into mitochondria via hydroxide ion antiport, no gene assigned.
- Phosphate [cytosol] + hydroxide ion HO [mitochondria] ⇌ hydroxide ion HO [cytosol] + Phosphate [mitochondria]. phosphate transport via hydroxide ion symport mitochondrial, encoded by PIC2.
- L Glutamate [cytosol] → L Glutamate [mitochondria]. Glutamate transport uniporter mitochondrial, encoded by AGC1.
- Glycerol 3 phosphate [cytosol] → Glycerol 3 phosphate [mitochondria]. glycerol 3 phosphate shuttle, no gene assigned.
- Glycine [cytosol] + H [cytosol] ⇌ Glycine [mitochondria] + H [mitochondria]. glycine mitochondrial transport via proton symport, no gene assigned.
- Guanosine [cytosol] + H [cytosol] ⇌ Guanosine [mitochondria] + H [mitochondria]. guanosine mitochondrial transport via proton symport, no gene assigned.
- GTP [cytosol] + H [cytosol] + GDP [mitochondria] → GDP [cytosol] + GTP [mitochondria] + H [mitochondria]. GTPGDP translocase mitochondrial electroneutral, encoded by GGC1.
- Guanine [cytosol] ⇌ Guanine [mitochondria]. guanine mitochondrial transport via diffusion, no gene assigned.
- H2O [cytosol] ⇌ H2O [mitochondria]. H2O transport mitochondrial, no gene assigned.
- all trans Hexaprenyl diphosphate [cytosol] ⇌ all trans Hexaprenyl diphosphate [mitochondria]. all trans hexaprenyl diphosphate transport mitochondrial, no gene assigned.
- H [mitochondria] + L Histidine [mitochondria] ⇌ H [cytosol] + L Histidine [cytosol]. histidine mitochondrial transport via proton symport, no gene assigned.
- Hydroxymethylglutaryl CoA [cytosol] ⇌ Hydroxymethylglutaryl CoA [mitochondria]. Hydroxymethylglutaryl CoA reversible mitochondrial transport, no gene assigned.
- Isoamyl alcohol [cytosol] ⇌ Isoamyl alcohol [mitochondria]. isoamyl alcohol transport mitochondrial, no gene assigned.
- isobutyl alcohol [cytosol] ⇌ isobutyl alcohol [mitochondria]. isobutyl alcohol transport mitochondrial, no gene assigned.
- Indole 3 acetaldehyde [cytosol] ⇌ Indole 3 acetaldehyde [mitochondria]. indole 3 acetaldehyde mitochondrial transport via diffusion, no gene assigned.
- L Isoleucine [mitochondria] → L Isoleucine [cytosol]. Isoleucine transport from mitochondria to cytosol, no gene assigned.
- Indole 3 acetate [cytosol] ⇌ Indole 3 acetate [mitochondria]. indole 3 acetate mitochondrial transport via diffusion, no gene assigned.
- Indole 3 ethanol [cytosol] ⇌ Indole 3 ethanol [mitochondria]. Tryptophol transport mitochondrial, no gene assigned.
- Isopentenyl diphosphate [cytosol] ⇌ Isopentenyl diphosphate [mitochondria]. Isopentenyl diphosphate transport mitochondrial, no gene assigned.
- H [cytosol] + L Lysine [cytosol] ⇌ H [mitochondria] + L Lysine [mitochondria]. Lysine mitochondrial transport via proton symport, no gene assigned.
- H [cytosol] + L Lactate [cytosol] ⇌ H [mitochondria] + L Lactate [mitochondria]. L lactate transport mitochondrial, no gene assigned.
- H [mitochondria] + L Methionine [mitochondria] ⇌ H [cytosol] + L Methionine [cytosol]. methionine mitochondrial transport via proton symport, no gene assigned.
- Ammonium [cytosol] ⇌ Ammonium [mitochondria]. NH3 mitochondrial transport, no gene assigned.
- H [cytosol] + NMN [cytosol] ⇌ H [mitochondria] + NMN [mitochondria]. NMN mitochondrial transport via proton symport, no gene assigned.
- O2 [cytosol] ⇌ O2 [mitochondria]. O2 transport diffusion, no gene assigned.
- H [cytosol] + Oxaloacetate [cytosol] ⇌ H [mitochondria] + Oxaloacetate [mitochondria]. oxaloacetate transport mitochondrial, encoded by OAC1.
- H [cytosol] + Ornithine [mitochondria] ⇌ Ornithine [cytosol] + H [mitochondria]. ornithine mitochondrial transport via proton antiport, encoded by ORT1.
- Oxaloglutarate [cytosol] + 2 Oxoglutarate [mitochondria] ⇌ 2 Oxoglutarate [cytosol] + Oxaloglutarate [mitochondria]. 2 oxodicarboylate transporter mitochondrial, encoded by ODC1 or ODC2.
- Phenylacetaldehyde [cytosol] ⇌ Phenylacetaldehyde [mitochondria]. Phenylacetaldehyde transport mitochondrial, no gene assigned.
- Pantetheine 4 phosphate [cytosol] ⇌ Pantetheine 4 phosphate [mitochondria]. panthetheine 4 phosphate reversible mitochondrial transport, no gene assigned.
- R Pantoate [cytosol] ⇌ R Pantoate [mitochondria]. pantothenate mitochondrial transport, no gene assigned.
- Adenosine 3 5 bisphosphate [cytosol] ⇌ Adenosine 3 5 bisphosphate [mitochondria]. Adenosine 3 5 bisphosphate mitochondrial transport, no gene assigned.
- Phosphatidate yeast specific [cytosol] ⇌ Phosphatidate yeast specific [mitochondria]. phosphatidate reversible transport mitochondrial yeast specific, no gene assigned.
- all trans Pentaprenyl diphosphate [cytosol] ⇌ all trans Pentaprenyl diphosphate [mitochondria]. all trans Pentaprenyl diphosphate transport mitochondrial, no gene assigned.
- phosphatidylethanolamine yeast specific [cytosol] ⇌ phosphatidylethanolamine yeast specific [mitochondria]. phosphatidylethanolamine mitochondrial transport yeast specific, no gene assigned.
- H [mitochondria] + L Phenylalanine [mitochondria] ⇌ H [cytosol] + L Phenylalanine [cytosol]. Phenylalanine mitochondrial transport via proton symport, no gene assigned.
- H [cytosol] + Phosphate [cytosol] ⇌ H [mitochondria] + Phosphate [mitochondria]. phosphate transporter mitochondrial, encoded by MIR1.
- Protoporphyrinogen IX [cytosol] ⇌ Protoporphyrinogen IX [mitochondria]. protoporphyrinogen IX mitochondrial transport, no gene assigned.
- L Proline [cytosol] ⇌ L Proline [mitochondria]. L proline transport mitochondrial, no gene assigned.
- 5 Phospho alpha D ribose 1 diphosphate [cytosol] ⇌ 5 Phospho alpha D ribose 1 diphosphate [mitochondria]. PRPP reversible transport mitochondrial, no gene assigned.
- phosphatidylserine yeast specific [cytosol] ⇌ phosphatidylserine yeast specific [mitochondria]. phosphatidylserine mitochondrial transport yeast specific, no gene assigned.
- Quinolinate [cytosol] ⇌ Quinolinate [mitochondria]. Quinolinate reversible mitochondrial transport, no gene assigned.
- Riboflavin [cytosol] ⇌ Riboflavin [mitochondria]. Riboflavin reversible mitochondrial transport, no gene assigned.
- H [cytosol] + L Serine [cytosol] ⇌ H [mitochondria] + L Serine [mitochondria]. serine mitochondrial transport via proton symport, no gene assigned.
- Thiamine diphosphate [cytosol] → Thiamine diphosphate [mitochondria]. Thiamine diphosphate transport mitochondria, encoded by TPC1.
- H [cytosol] + L Threonine [cytosol] ⇌ H [mitochondria] + L Threonine [mitochondria]. threonine mitochondrial transport via proton symport, no gene assigned.
- H [cytosol] + L Tryptophan [cytosol] ⇌ H [mitochondria] + L Tryptophan [mitochondria]. tryptophan mitochondrial transport via proton symport, no gene assigned.
- H [cytosol] + L Tyrosine [cytosol] ⇌ H [mitochondria] + L Tyrosine [mitochondria]. tyrosine mitochondrial transport via proton symport, no gene assigned.
- 2 H [cytosol] + UTP [cytosol] + UMP [mitochondria] → UMP [cytosol] + 2 H [mitochondria] + UTP [mitochondria]. UTPUMP antiport, encoded by RIM2.
- H [cytosol] + L Valine [cytosol] ⇌ H [mitochondria] + L Valine [mitochondria]. Valine reversible mitochondrial transport via proton symport, no gene assigned.
- L Glutamate [cytosol] + L Aspartate [mitochondria] → L Aspartate [cytosol] + L Glutamate [mitochondria]. Aspartate glutamate transporter, encoded by AGC1.
- L Aspartate [cytosol] + H [cytosol] ⇌ L Aspartate [mitochondria] + H [mitochondria]. aspartate mitochondrial transport via proton symport, no gene assigned.
- Fe2 [cytosol] → Fe2 [mitochondria]. iron II uptake mitochondrial, no gene assigned.
- Fe2 [mitochondria] → Fe2 [cytosol]. iron II transport, no gene assigned.
- Fumarate [cytosol] + FADH2 [mitochondria] → Succinate [cytosol] + FAD [mitochondria]. fumarate reductase cytosolicmitochondrial (EC 1.3.99.1), encoded by FRD1.
- Succinate [cytosol] + Phosphate [mitochondria] → Phosphate [cytosol] + Succinate [mitochondria]. succinate transport mitochondrial, encoded by DIC1.
- Succinate [cytosol] + Fumarate [mitochondria] → Fumarate [cytosol] + Succinate [mitochondria]. succinate fumarate transport mitochondrial, encoded by SFC1 or DIC1.

Subsystem: Transport  Mitochondrial